MNXR123398: reaction in the MetaNetX namespace

Reaction: aromatic compound [side 1] = aromatic compound [side 2]
Mass and charge balanced. Transport between compartments.
Compounds:
- aromatic compound (MNXM42608; chebi:33655)

The same reaction in each source database:
- MetaCyc RXN0-7206: an aromatic compound [inside] <=> an aromatic compound [outside]
